iCHOv1_DG44: Glycolysis / Gluconeogenesis
Organism: Cricetulus griseus
27 reactions and 43 genes.
The model file names no subsystems; reactions are grouped by the subsystem or pathway that their identifiers have in BiGG, VMH, KEGG or MetaCyc, so a group may be only a fragment of its pathway.

1. Phosphoglycerate mutase (PGM), EC 5.4.2.1, 5.4.2.11, 5.4.2.12
   D-Glycerate 2-phosphate <=> 3-Phospho-D-glycerate  (cytosol)
   Genes: (Pgam1 and (LOC100770062 or Pgam2)) or (LOC100770062 and Pgam2) or Pgam1 or LOC100770062 or Pgam2 or Bpgm
   Rhea 15902, 15903; KEGG R01518; MetaNetX MNXR102547

2. Phosphoglycerate kinase (PGK), EC 2.7.2.3
   3-Phospho-D-glycerate + ATP <=> 3-Phospho-D-glyceroyl phosphate + ADP  (cytosol)
   Genes: Pgk1 or Pgk2
   Rhea 14801, 14804; KEGG R01512; MetaNetX MNXR102538

3. Diphosphoglyceromutase (DPGM), EC 5.4.2.4
   3-Phospho-D-glyceroyl phosphate <=> 2 3 Disphospho D glycerate + H+  (cytosol)
   Genes: (Pgam1 and (LOC100770062 or Pgam2)) or (LOC100770062 and Pgam2) or Pgam1 or LOC100770062 or Pgam2 or Bpgm
   Rhea 17767, 17766; KEGG R01662; MetaNetX MNXR107112

4. Diphosphoglycerate phosphatase (DPGase)
   2 3 Disphospho D glycerate + H2O => 3-Phospho-D-glycerate + Phosphate  (cytosol)
   Genes: (Pgam1 and (LOC100770062 or Pgam2)) or (LOC100770062 and Pgam2) or Pgam1 or LOC100770062 or Pgam2 or Bpgm
   Rhea 21907, 21906; MetaNetX MNXR126095

5. Glyceraldehyde-3-phosphate dehydrogenase (GAPD), EC 1.2.1.12, 1.2.1.59
   Glyceraldehyde 3-phosphate + Nicotinamide adenine dinucleotide + Phosphate <=> 3-Phospho-D-glyceroyl phosphate + H+ + Nicotinamide adenine dinucleotide - reduced  (cytosol)
   Genes: Gapdh or Gapdhs
   Rhea 10303, 10300; KEGG R01061; MetaNetX MNXR100040

6. ADP-dependent glucokinase (GK_adp), EC 2.7.1.147
   ADP + D-Glucose => AMP + D-Glucose 6-phosphate + H+  (cytosol)
   Genes: Adpgk
   Rhea 11462, 11461; KEGG R05804; MetaNetX MNXR100146

7. Glucose-6-phosphate isomerase (PGI), EC 5.3.1.9
   D-Glucose 6-phosphate <=> D-Fructose 6-phosphate  (cytosol)
   Genes: Gpi
   MetaNetX MNXR102535

8. Phosphofructokinase (PFK), EC 2.7.1.11
   ATP + D-Fructose 6-phosphate => ADP + D-Fructose 1,6-bisphosphate + H+  (cytosol)
   Genes: Pfkp or Pfkl or Pfkm or (Pfkp and Pfkl) or (Pfkp and Pfkm) or (Pfkm and Pfkl)
   Rhea 16111, 16109; MetaNetX MNXR102507

9. Fructose-bisphosphate aldolase (FBA), EC 4.1.2.13
   D-Fructose 1,6-bisphosphate <=> Dihydroxyacetone phosphate + Glyceraldehyde 3-phosphate  (cytosol)
   Genes: Aldoa or Aldoc or Aldob
   Rhea 14729, 14732; KEGG R01068; MetaNetX MNXR99459

10. Triose-phosphate isomerase (TPI), EC 5.3.1.1
   Dihydroxyacetone phosphate => Glyceraldehyde 3-phosphate  (cytosol)
   Genes: Tpi1
   Rhea 18587, 18588; KEGG R01015; MetaNetX MNXR104918

11. Alcohol dehydrogenase (ethanol, NADP) (ALCD2y), EC 1.1.1.71, 1.1.1.21, 1.1.1.2, 1.1.1.1, 1.1.1.184
   Ethanol + Nicotinamide adenine dinucleotide phosphate => Acetaldehyde + H+ + Nicotinamide adenine dinucleotide phosphate - reduced  (cytosol)
   Genes: Akr1a1
   KEGG R00746; MetaNetX MNXR95726

12. Catalase A, peroxisomal (ethanol) (CAT2p), EC 1.11.1.6
   Ethanol + Hydrogen peroxide => Acetaldehyde + 2 H2O  (peroxisome/glyoxysome)
   Genes: Cat
   MetaNetX MNXR96457

13. Ethanol monooxygenase (ETOHMO)
   Ethanol + H+ + Nicotinamide adenine dinucleotide phosphate - reduced + O2 => Acetaldehyde + 2 H2O + Nicotinamide adenine dinucleotide phosphate  (cytosol)
   Genes: LOC100765891
   MetaNetX MNXR97979

14. Glucose-6-phosphate phosphatase, edoplasmic reticular (G6PPer), EC 3.1.3.9, 3.1.3.58
   D-Glucose 6-phosphate + H2O => D-Glucose + Phosphate  (endoplasmic reticulum)
   Genes: G6pc2 or G6pc1 or G6pc3
   Rhea 16691, 16689; KEGG R00303; MetaNetX MNXR99912

15. L-lactate dehydrogenase (LDH_L), EC 1.1.1.27
   L-Lactate + Nicotinamide adenine dinucleotide <=> H+ + Nicotinamide adenine dinucleotide - reduced + Pyruvate  (cytosol)
   Genes: (Ldhb and Ldha) or Ldha or Ldhb or LOC100770821
   Rhea 23447, 23445; KEGG R00703; MetaNetX MNXR101040

16. Enolase (ENO), EC 4.2.1.11
   D-Glycerate 2-phosphate <=> H2O + Phosphoenolpyruvate  (cytosol)
   Genes: Eno3 or LOC100752856 or Eno2
   Rhea 10166, 10165; KEGG R00658; MetaNetX MNXR97932

17. Pyruvate kinase (PYK), EC 2.7.1.40
   ADP + H+ + Phosphoenolpyruvate => ATP + Pyruvate  (cytosol)
   Genes: Pklr or Pkm
   Rhea 18160, 18159; KEGG R00200; MetaNetX MNXR103371

18. Hexokinase (D-glucose:ATP) (HEX1), EC 2.7.1.1, 2.7.1.2
   ATP + D-Glucose => ADP + D-Glucose 6-phosphate + H+  (cytosol)
   Genes: Gck or Hk1 or Hk2 or Hk3 or Hkdc1
   Rhea 17827, 17828; KEGG R00299; MetaNetX MNXR100612

19. Glycerol-3-phosphate dehydrogenase (FAD), mitochondrial (G3PD2m), EC 1.1.99.5
   Flavin adenine dinucleotide oxidized [mitochondria] + Glycerol 3-phosphate [cytosol] => Dihydroxyacetone phosphate [cytosol] + Flavin adenine dinucleotide reduced [mitochondria]
   Genes: Gpd2
   MetaNetX MNXR99878

20. Pyruvate dehydrogenase (PDHm), EC 1.8.1.4, 1.2.1.51, 1.2.4.1, 2.3.1.12
   Coenzyme A + Nicotinamide adenine dinucleotide + Pyruvate => Acetyl-CoA + CO2 + Nicotinamide adenine dinucleotide - reduced  (mitochondria)
   Genes: Dlat and Dld and Pdhx and Pdha1 and Pdhb
   Rhea 28043, 28045; KEGG R00209; MetaNetX MNXR102425

21. Phosphoenolpyruvate carboxykinase (GTP) (PEPCKm), EC 4.1.1.32
   GTP + Oxaloacetate => CO2 + GDP + Phosphoenolpyruvate  (mitochondria)
   Genes: Pck2
   Rhea 10388, 10389; KEGG R00431; MetaNetX MNXR102487

22. Malate dehydrogenase  peroxisomal (MDHp), EC 1.1.1.37, 1.1.1.299
   L-Malate + Nicotinamide adenine dinucleotide <=> H+ + Nicotinamide adenine dinucleotide - reduced + Oxaloacetate  (peroxisome/glyoxysome)
   Rhea 21432, 21433; KEGG R00342; MetaNetX MNXR101439

23. (S)-Lactate:NAD+ oxidoreductase Glycolysis / Gluconeogenesis / Pyruvate metabolism EC:1.1.1.27 (r0173)
   L-Lactate + Nicotinamide adenine dinucleotide <=> H+ + Nicotinamide adenine dinucleotide - reduced + Pyruvate  (peroxisome/glyoxysome)
   Rhea 23447, 23445; KEGG R00703; MetaNetX MNXR101040

24. Sn-Glycerol-3-phosphate:NAD+ 2-oxidoreductase Glycerophospholipid metabolism EC:1.1.1.8 (r0202), EC 1.1.1.94
   Glycerol 3-phosphate + Nicotinamide adenine dinucleotide <=> Dihydroxyacetone phosphate + H+ + Nicotinamide adenine dinucleotide - reduced  (peroxisome/glyoxysome)
   Rhea 11092, 11093; KEGG R00842; MetaNetX MNXR99876

25. Glycolysis / Glyconeogenesis EC:2.7.1.1 (r0354)
   D-Glucose + ITP => D-Glucose 6-phosphate + H+ + IDP  (cytosol)
   KEGG R00725; MetaNetX MNXR105324

26. Glycolysis / Glyconeogenesis EC:2.7.1.1 (r0355), EC 2.7.1.2
   DATP + D-Glucose => DADP + D-Glucose 6-phosphate + H+  (cytosol)
   KEGG R01139; MetaNetX MNXR105325

27. Acetyl-CoA:enzyme N6-(dihydrolipoyl)lysine S-acetyltransferase Glycolysis / Gluconeogenesis / Alanine and aspartate metabolism / Pyruvate metabolism EC:2.3.1.12 (r0555), EC 2.3.1.168
   S-Acetyldihydrolipoamide + Coenzyme A => Acetyl-CoA + Dihydrolipoamide  (mitochondria)
   MetaNetX MNXR102430

Genes: Pgam1, LOC100770062, Pgam2, Bpgm, Adpgk, Akr1a1, Cat, LOC100765891, Pklr, Pkm, Aldoa, Aldoc, Aldob, Tpi1, G6pc2, G6pc1, G6pc3, Gapdh, Gapdhs, Ldhb, Ldha, LOC100770821, Pgk1, Pgk2, Eno3, LOC100752856, Eno2, Gck, Hk1, Hk2, Hk3, Hkdc1, Gpd2, Dlat, Dld, Pdhx, Pdha1, Pdhb, Pck2, Pfkp, Pfkl, Pfkm, Gpi